Left side:
- (5S)-hydroxy-(6E,8Z,11Z,14Z)-eicosatetraenoate [5(S)-HETE(1−)]: CHEBI:90632; formula C20H31O3, charge -1; SMILES CCCCC/C=C\C/C=C\C/C=C\C=C\[C@@H](O)CCCC(=O)[O-]
- AH2 [hydrogen donor]: CHEBI:17499; formula H2R, charge 0; SMILES [H]*[H]
- O2 [dioxygen]: CHEBI:15379; formula O2, charge 0; SMILES O=O
Right side:
- (5S,15R)-dihydroxy-(6E,8Z,11Z,13E)-eicosatetraenoate [5(S),15(R)-DiHETE(1−)]: CHEBI:90812; formula C20H31O4, charge -1; SMILES CCCCC[C@@H](O)/C=C/C=C\C/C=C\C=C\[C@@H](O)CCCC(=O)[O-]
- A [hydrogen acceptor]: CHEBI:13193; formula R, charge 0; SMILES *
- H2O [water]: CHEBI:15377; formula H2O, charge 0; SMILES O
Reaction SMILES (left to right): CCCCC/C=C\C/C=C\C/C=C\C=C\[C@@H](O)CCCC(=O)[O-].[H]*[H].O=O>>CCCCC[C@@H](O)/C=C/C=C\C/C=C\C=C\[C@@H](O)CCCC(=O)[O-].*.[H]O[H]
Status: approved, chemically balanced.

Enzymes curated in Swiss-Prot (9 proteins, 9 organisms):
- Homo sapiens (Human): PTGS2, Prostaglandin G/H synthase 2 (P35354; physiological direction left-to-right; experimental; PMID:22068350)
- Bos taurus (Bovine): PTGS2, Prostaglandin G/H synthase 2 (O62698; physiological direction left-to-right; by similarity)
- Cavia porcellus (Guinea pig): PTGS2, Prostaglandin G/H synthase 2 (P70682; physiological direction left-to-right; by similarity)
- Equus caballus (Horse): PTGS2, Prostaglandin G/H synthase 2 (O19183; physiological direction left-to-right; by similarity)
- Mus musculus (Mouse): Ptgs2, Prostaglandin G/H synthase 2 (Q05769; physiological direction left-to-right; by similarity)
- Neogale vison (American mink) (Mustela vison): PTGS2, Prostaglandin G/H synthase 2 (O62725; physiological direction left-to-right; by similarity)
- Oryctolagus cuniculus (Rabbit): PTGS2, Prostaglandin G/H synthase 2 (O02768; physiological direction left-to-right; by similarity)
- Ovis aries (Sheep): PTGS2, Prostaglandin G/H synthase 2 (P79208; physiological direction left-to-right; by similarity)
- Rattus norvegicus (Rat): Ptgs2, Prostaglandin G/H synthase 2 (P35355; physiological direction left-to-right; by similarity)

Literature: PMID:22068350

These participants make up RHEA:48812: (5S)-hydroxy-(6E,8Z,11Z,14Z)-eicosatetraenoate + AH2 + O2 = (5S,15R)-dihydroxy-(6E,8Z,11Z,13E)-eicosatetraenoate + A + H2O
